One subsystem of Pseudomonas aeruginosa PA14 (BioModels MODEL2205090001), a genome-scale metabolic model of Pseudomonas aeruginosa UCBPP-PA14: 20 reactions and 41 genes.
The model assigns no subsystems; reactions are grouped by the KEGG pathway of their KEGG reaction, so a group may be only a fragment of its pathway.

1. Acetyl-CoA C-acetyltransferase, EC 2.3.1.9, 2.3.1.16
   2 Acetyl-CoA <-> Acetoacetyl-CoA + CoA  (cytosol)
   Genes: PA14_63250 or PA14_19430 or PA14_38630 or PA14_26010 or PA14_42090 or PA14_17880 or PA14_31530

2. Citrate synthase, EC 2.3.3.3, 2.3.3.1, 2.3.3.16
   Acetyl-CoA + H2O + Oxaloacetate -> Citrate + CoA + H+  (cytosol)
   Genes: PA14_44070

3. Aconitase (half-reaction A, Citrate hydro-lyase), EC 4.2.1.3, 4.2.1.99
   Citrate <-> Cis-Aconitate + H2O  (cytosol)
   Genes: PA14_41470 or PA14_44290

4. Aconitase (half-reaction B, Isocitrate hydro-lyase), EC 4.2.1.3, 4.2.1.99
   Cis-Aconitate + H2O <-> Isocitrate  (cytosol)
   Genes: PA14_41470 or PA14_44290

5. Isocitrate lyase, EC 4.1.3.1
   Isocitrate -> Glyoxylate + Succinate  (cytosol)
   Genes: PA14_30050

6. Malate synthase, EC 2.3.3.9
   Acetyl-CoA + Glyoxylate + H2O -> CoA + H+ + L-Malate  (cytosol)
   Genes: PA14_06290

7. Glycolate dehydrogenase (NAD), EC 1.1.1.79, 1.1.1.26, 1.1.1.29
   Glyoxylate + H+ + NADH -> Glycolate + NAD+  (cytosol)
   Genes: PA14_61210

8. Glycolate oxidase, EC 1.1.3.15
   Glycolate + O2 -> Glyoxylate + Hydrogen peroxide  (cytosol)
   Genes: PA14_70690 and PA14_70680 and PA14_70670

9. Glycolate dehydrogenase (NADP), EC 1.1.1.79, 1.1.1.81
   Glyoxylate + H+ + NADPH -> Glycolate + NADP+  (cytosol)
   Genes: PA14_45030

10. Glyoxalate carboligase, EC 4.1.1.47
   2 Glyoxylate + H+ -> 2-Hydroxy-3-oxopropanoate + CO2  (cytosol)
   Genes: PA14_45000

11. Hydroxypyruvate isomerase, EC 5.3.1.22
   Hydroxypyruvate <-> 2-Hydroxy-3-oxopropanoate  (cytosol)
   Genes: PA14_45010

12. Formyltetrahydrofolate deformylase, EC 3.5.1.10
   10-Formyltetrahydrofolate + H2O -> Formate + H+ + 5,6,7,8-Tetrahydrofolate  (cytosol)
   Genes: PA14_56060 or PA14_71530

13. Glycine hydroxymethyltransferase, reversible, EC 2.1.2.1
   L-Serine + 5,6,7,8-Tetrahydrofolate <-> Glycine + H2O + 5,10-Methylenetetrahydrofolate  (cytosol)
   Genes: PA14_71460 or PA14_33010 or PA14_60890

14. Glycine Cleavage System, EC 1.4.4.2, 1.8.1.4, 2.1.2.10
   Glycine + NAD+ + 5,6,7,8-Tetrahydrofolate -> CO2 + 5,10-Methylenetetrahydrofolate + NADH + Ammonium  (cytosol)
   Genes: (PA14_68860 and PA14_68850 and PA14_68870 and PA14_43970) or (PA14_32985 and PA14_33000 and PA14_33040 and PA14_43970)

15. Glycolaldehyde dehydrogenase, EC 1.2.1.21, 1.2.1.-
   Glycolaldehyde + H2O + NAD+ -> Glycolate + 2 H+ + NADH  (cytosol)
   Genes: PA14_38840 or PA14_11810

16. Glutamine synthetase, EC 6.3.1.2
   ATP + L-Glutamate + Ammonium -> ADP + L-Glutamine + H+ + Phosphate  (cytosol)
   Genes: PA14_67600

17. Catalase, EC 1.11.1.21, 1.11.1.6
   2 Hydrogen peroxide -> 2 H2O + O2  (cytosol)
   Genes: PA14_09150 or PA14_61040 or PA14_36810

18. Hydroxypyruvate reductase (NADH), EC 1.1.1.81, 1.1.1.26, 1.1.1.29
   Hydroxypyruvate + H+ + NADH -> (R)-Glycerate + NAD+  (cytosol)
   Genes: PA14_61210

19. Glycerate kinase, EC 2.7.1.31
   ATP + (R)-Glycerate -> 3-Phospho-D-glycerate + ADP + H+  (cytosol)
   Genes: PA14_50760

20. Phosphoglycolate phosphatase, EC 3.1.3.18
   2-Phosphoglycolate + H2O -> Glycolate + Phosphate  (cytosol)
   Genes: PA14_07930 or PA14_23210 or PA14_12890

Subsystem: Glyoxylate and dicarboxylate metabolism